Reaction: gossypol (MNXM1108525) = 2 (1S,8aR)-delta-cadinene (MNXM2744)
Not balanced or not checked.
Compounds:
- gossypol (MNXM1108525; chebi:28584), C30H30O8, charge 0, SMILES CC1=CC2=C(C(C)C)C(O)=C(O)C(C=O)=C2C(O)=C1C1=C(O)C2=C(C=C1C)C(C(C)C)=C(O)C(O)=C2C=O
- (1S,8aR)-delta-cadinene (MNXM2744; chebi:15385), C15H24, charge 0, SMILES CC1=C[C@@H]2C(=C(C)CC[C@H]2C(C)C)CC1

The same reaction in each source database:
- KEGG: 2 delta-Cadinene <=> Gossypol
- ModelSEED: 2 (+)-delta-Cadinene = Gossypol

Names: R08371

Source identifiers: KEGG R08371, ModelSEED rxn12055
MetaNetX MNXR150224
